Relations of Homo sapiens RICTOR in PhosphoSitePlus, through Pathway Commons

RICTOR has its phosphorylation controlled by AKT1 [PMID 19720745, 19935711, 19995915, 20501647, 20736484, 20832730 and 11 more]; GSK3A [PMID 25897075]; GSK3B [PMID 19720745, 19935711, 19995915, 21343617, 21413766, 21983960 and 1 more]; RPS6KB1 [PMID 19720745, 19935711, 19995915, 20501647, 20736484, 20832730 and 11 more]; RPS6KB2 [PMID 19720745, 19935711, 19995915, 20501647, 20736484, 20832730 and 11 more]; SGK1 [PMID 19720745, 19935711, 19995915, 20501647, 20736484, 20832730 and 11 more].